Caption: Molecular mechanisms of jasmonic acid and SL crosstalk in cotton. When cotton is infected with Verticillium wilt, JA and SLs act in concert to mediate defense responses. This is primarily achieved by modulating the levels of JA and SLs, which in turn affect the signaling pathways. The process involves a negative feedback loop of SL-GbMYC2-GbCCD7/8b and the histone deacetylase GhHDA5, both of which regulate defense responses
Paper: Molecular Decoding of Phytohormone Crosstalk: JA-Mediated Key Regulatory Nodes and Signal Integration. Hui Gan, et al. Plants (Basel). 2025 Sep;14(17). PMC12430537, F2
Pathway figure: Molecular mechanisms of jasmonic acid and SL crosstalk in cotton
